PPARA (peroxisome proliferator activated receptor alpha)
Homo sapiens, CollecTRI

Content: signed transcription factor to target gene interactions collected from curated and text-mined resources

Activated targets (216):
- ABCA1: ExTRI, GEREDB, NTNU curated; PMID 12595494, 16530456, 17026988, 18498712, 18758514, 19201410, 20346718, 20606297
- ABCA12: ExTRI, NTNU curated; PMID 17611579
- ABCB1: ExTRI, NTNU curated (sign from the factor's usual mode); PMID 24122873
- ABCB4: GEREDB, NTNU curated; PMID 12381268, 24122873
- ABCB5: ExTRI, NTNU curated; PMID 24122873
- ABCD2: ExTRI, GEREDB, NTNU curated, TFactS; PMID 11422379, 14654352, 17686565
- ABCG2 (ATP binding cassette subfamily G member 2 (JR blood group)): ExTRI, NTNU curated (sign from the factor's usual mode); PMID 16785230, 22266374
- ACADL: TRRUST (sign from the factor's usual mode); PMID 20110263
- ACADM: ExTRI, NTNU curated (sign from the factor's usual mode); PMID 16492688
- ACE: GEREDB (sign from the factor's usual mode); PMID 20613959
- ACOT13: GEREDB; PMID 19405909
- ACOT2: GEREDB (sign from the factor's usual mode); PMID 17438340
- ACOX1: ExTRI, NTNU curated, TRRUST; PMID 16828988, 20110263, 7635967, 8567672, 9556573
- ACSL1: ExTRI, NTNU curated, SIGNOR, TRRUST; PMID 10777552, 17150915, 19710929, 23426369
- ADIPOQ: ExTRI, NTNU curated; PMID 12829629, 17194889
- ADSS2: ExTRI, NTNU curated (sign from the factor's usual mode); PMID 24164426
- AGT: ExTRI, GEREDB, NTNU curated (sign from the factor's usual mode); PMID 15067378, 20613959
- AGTR1: GEREDB (sign from the factor's usual mode); PMID 20613959
- AHR: ExTRI, NTNU curated; PMID 17963696
- ALAD: GEREDB; PMID 19289130
- ALAS1: ExTRI, NTNU curated (sign from the factor's usual mode); PMID 19289130
- ALDH3A2: GEREDB; PMID 19860831, 20032461
- ANG: ExTRI, NTNU curated; PMID 15067378
- ANGPTL4: ExTRI, NTNU curated, TRRUST; PMID 12099716, 15190076
- APOA1: ExTRI, GEREDB, GOA, NTNU curated; PMID 12882972, 16492688, 16530456, 20371549, 7983038, 9694537, 9748239
- APOA2: ExTRI, GEREDB, NTNU curated; PMID 10774955, 12118000, 7635967
- APOA4: DoRothEA-A, ExTRI, HTRI, NTNU curated, TRRUST; PMID 19433068
- APOA5: ExTRI, NTNU curated, TRRUST; PMID 12709436, 15781255, 16448983, 16570166
- APOB: GEREDB, TRRUST (sign from the factor's usual mode); PMID 11925428, 16542871
- APOC2: ExTRI, NTNU curated (sign from the factor's usual mode); PMID 9226459
- APP: GEREDB (sign from the factor's usual mode); PMID 10569800
- AQP3: SIGNOR; PMID 17150915
- AQP7: GEREDB; PMID 17245390
- ATP2A2: ExTRI, NTNU curated; PMID 22240811
- BAX: GEREDB (sign from the factor's usual mode); PMID 12663131
- BCO1: ExTRI, NTNU curated (sign from the factor's usual mode); PMID 16504037, 24071514
- BMAL1: ExTRI, NTNU curated, SIGNOR; PMID 16556735
- BRS3: ExTRI, GEREDB, NTNU curated; PMID 17355223
- C3: ExTRI, NTNU curated; PMID 23168409
- CALR: ExTRI, NTNU curated (sign from the factor's usual mode); PMID 18765291
- CASP2: GEREDB (sign from the factor's usual mode); PMID 12663131
- CAT (catalase): GEREDB; PMID 17671096, 19188468, 19531609
- CAV1: ExTRI, GEREDB, NTNU curated (sign from the factor's usual mode); PMID 15314095, 20146263
- CCL2 (C-C motif chemokine ligand 2): GEREDB (sign from the factor's usual mode); PMID 10988245, 11751881, 15891579, 16600694, 19039651, 19132243
- CCL5: GEREDB; PMID 19039651
- CD36: ExTRI, GEREDB, NTNU curated, TRRUST; PMID 11867619, 12118000, 12419306, 16556603, 16713233, 16890192, 20110263, 9642225
- CDKN1A: ExTRI, NTNU curated (sign from the factor's usual mode); PMID 20466759
- CDKN2A: ExTRI, NTNU curated; PMID 16239970, 18818403
- CETP: GEREDB, TRRUST; PMID 18481130, 19930639
- CGB8: TRRUST (sign from the factor's usual mode); PMID 11564716
- CIC: ExTRI, NTNU curated (sign from the factor's usual mode); PMID 22249025
- CIDEA: ExTRI, GEREDB, NTNU curated (sign from the factor's usual mode); PMID 17462989
- CMKLR1: ExTRI, NTNU curated; PMID 20663411
- CPOX: GEREDB; PMID 19289130
- CPT1A: ExTRI, GEREDB, NTNU curated, SIGNOR, TRRUST; PMID 11171094, 15356291, 15489052, 16177188, 17150915, 18566121, 19710929, 20638986, 20656057, 24146969
- CPT1B (carnitine palmitoyltransferase 1B): ExTRI, NTNU curated (sign from the factor's usual mode); PMID 10862787, 11371554, 19233164, 9726988
- CREB3L3: ExTRI, GEREDB, NTNU curated; PMID 20006574
- CTSB: ExTRI, NTNU curated (sign from the factor's usual mode); PMID 23096928
- CTSL (cathepsin L): ExTRI, NTNU curated; PMID 21700710
- CUBN: ExTRI, NTNU curated; PMID 23773363
- CXCL8: GEREDB; PMID 10988245, 15120605, 16220077
- CYP1A1: DoRothEA-A, ExTRI, GEREDB, HTRI, NTNU curated, TRRUST; PMID 15521013, 21304969
- CYP3A4: ExTRI, NTNU curated (sign from the factor's usual mode); PMID 23295386
- CYP4A11: ExTRI, GEREDB, NTNU curated; PMID 11101007, 11950789, 12829994, 16357043, 16552476, 16675513, 17405874, 19366684, 9354589
- CYP4A22 (cytochrome P450 family 4 subfamily A member 22): GEREDB (sign from the factor's usual mode); PMID 12127257, 20594415
- CYP4F2: ExTRI, NTNU curated (sign from the factor's usual mode); PMID 10860554
- CYP4X1: GEREDB (sign from the factor's usual mode); PMID 15797250
- DBI (diazepam binding inhibitor, acyl-CoA binding protein): ExTRI, GEREDB, NTNU curated; PMID 12015306, 15611101, 16411019
- DDIT3: ExTRI, NTNU curated (sign from the factor's usual mode); PMID 11948400
- DEPP1: ExTRI (sign from the factor's usual mode); PMID 21179166
- EHHADH: GEREDB; PMID 12189208
- ELOVL1: GEREDB; PMID 15654130
- ELOVL3: ExTRI, NTNU curated; PMID 15855229, 22436697
- ELOVL5: GEREDB, TFactS; PMID 15654130, 16564093, 16790840
- ELOVL6: GEREDB, TFactS; PMID 15654130, 16564093, 16790840
- ETFDH: ExTRI, NTNU curated (sign from the factor's usual mode); PMID 18288265
- FABP1 (fatty acid binding protein 1): ExTRI, NTNU curated; PMID 11284737, 12479582, 15337740, 19710929, 23318274, 9276450
- FABP3: ExTRI, NTNU curated, TFactS; PMID 15833283, 16936205
- FABP4: ExTRI, NTNU curated, TRRUST (sign from the factor's usual mode); PMID 17541509, 19717768
- FABP6: ExTRI, GEREDB, NTNU curated; PMID 15936983
- FADS1: GEREDB, TFactS; PMID 11792729, 16790840
- FADS2: ExTRI, GEREDB, NTNU curated, TFactS; PMID 11792729, 12562861, 15189125
- FAM3A: ExTRI, NTNU curated (sign from the factor's usual mode); PMID 23562554
- FDPS: GEREDB; PMID 15084352
- FGF1: ExTRI (sign from the factor's usual mode); PMID 22522926
- FGF21: ExTRI, GEREDB, NTNU curated; PMID 19401423, 20236931, 24424044, 24885573
- FOXP3: GEREDB; PMID 21057085
- FSHR: ExTRI, NTNU curated (sign from the factor's usual mode); PMID 23358192
- FST: ExTRI, NTNU curated; PMID 17592024
- FURIN: GEREDB; PMID 18245819
- G0S2: ExTRI, NTNU curated, TRRUST (sign from the factor's usual mode); PMID 16086669, 20110263
- G6PC1: ExTRI, NTNU curated; PMID 21081500
- GADD45B: ExTRI, NTNU curated; PMID 23939942
- GCLC: ExTRI, NTNU curated; PMID 20420805
- GK: ExTRI, NTNU curated; PMID 15232616
- GLRX: ExTRI, NTNU curated; PMID 20420805
- GOT1: ExTRI, GEREDB, NTNU curated; PMID 14698034
- GPA33: ExTRI, NTNU curated (sign from the factor's usual mode); PMID 19551868
- GPD1: ExTRI, NTNU curated; PMID 15232616
- GPT: ExTRI, NTNU curated (sign from the factor's usual mode); PMID 18455211
- GPT2: ExTRI, NTNU curated (sign from the factor's usual mode); PMID 18455211
- GRHPR (glyoxylate and hydroxypyruvate reductase): ExTRI, NTNU curated (sign from the factor's usual mode); PMID 15840574
- GSK3B: ExTRI, NTNU curated (sign from the factor's usual mode); PMID 15716483
- GYS2: ExTRI, NTNU curated; PMID 17437057
- H2BC11: ExTRI (sign from the factor's usual mode); PMID 19425504
- HLA-E (major histocompatibility complex, class I, E): ExTRI, NTNU curated (sign from the factor's usual mode); PMID 11861426
- HMGCR: GEREDB; PMID 20042322
- HMGCS2 (3-hydroxy-3-methylglutaryl-CoA synthase 2): ExTRI, NTNU curated; PMID 19710929, 20124434, 7913466, 9464279, 9882632
- HMOX1 (heme oxygenase 1): ExTRI, NTNU curated, TRRUST; PMID 17413033, 20368269, 20709802, 24447094
- HSD17B4: GEREDB; PMID 10343282
- IFNB1: ExTRI, NTNU curated; PMID 22654113
- IGF1: ExTRI, NTNU curated (sign from the factor's usual mode); PMID 21245137
- IGFBP1: ExTRI, NTNU curated, TRRUST (sign from the factor's usual mode); PMID 17062566, 20110263
- IL10: GEREDB; PMID 20671959
- IL1RN: CytReg, GEREDB; PMID 16572457, 17321000
- IL2: ExTRI, NTNU curated; PMID 12296295
- IL4: GEREDB; PMID 12471112, 19299749
- IL5: GEREDB (sign from the factor's usual mode); PMID 19299749
- KLF4: ExTRI, NTNU curated; PMID 23275339
- KLK15: ExTRI, NTNU curated; PMID 7557447, 7776972, 8391237
- LDLR: GEREDB, NTNU curated; PMID 18852694, 22593575
- LPL: ExTRI, GEREDB, NTNU curated, TRRUST; PMID 10634806, 10774955, 12042669, 12208475, 14960661, 15713663, 16890192, 8895578, 9226459
- LRP2 (LDL receptor related protein 2): ExTRI, NTNU curated; PMID 21311715
- MAFA (MAF bZIP transcription factor A): GEREDB; PMID 19039651
- MAT2A: ExTRI, NTNU curated (sign from the factor's usual mode); PMID 22271545
- MBL2: ExTRI, NTNU curated (sign from the factor's usual mode); PMID 23711995
- MGLL: ExTRI, NTNU curated (sign from the factor's usual mode); PMID 18288265
- MIR145: ExTRI, NTNU curated (sign from the factor's usual mode); PMID 24631504
- MIR21: ExTRI (sign from the factor's usual mode); PMID 21636785
- MLYCD: ExTRI, GEREDB, NTNU curated, TRRUST; PMID 11734553, 16434556
- MPO: ExTRI, NTNU curated (sign from the factor's usual mode); PMID 16956579
- MTTP: ExTRI, NTNU curated; PMID 15537571
- MUC1: ExTRI, NTNU curated; PMID 15572671
- MYL2 (myosin light chain 2): GEREDB; PMID 17951219
- MYL7: GEREDB; PMID 17951219
- NAMPT: ExTRI, NTNU curated (sign from the factor's usual mode); PMID 24930994
- NFKBIA: ExTRI, GEREDB, NTNU curated, TRRUST; PMID 10980195, 11981037, 12393563, 14713228, 14976045, 19438714
- NKX6-1: GEREDB; PMID 19039651
- NOS3: ExTRI, GEREDB, NTNU curated; PMID 14751809, 16842672, 17105827
- NPC1: GEREDB; PMID 16162941
- NPC1L1: ExTRI, NTNU curated; PMID 16414355, 20953676
- NPHS1: ExTRI, GEREDB, NTNU curated; PMID 16288986
- NR1D1: ExTRI, NTNU curated; PMID 10076997
- NR1H3: GEREDB; PMID 12595494, 18498712, 18758514
- NR1I2: ExTRI, NTNU curated; PMID 16243957
- NR1I3: GEREDB (sign from the factor's usual mode); PMID 17962186, 20208394
- OLR1: ExTRI, GEREDB, NTNU curated; PMID 11795293, 15381115
- PANK1: ExTRI, NTNU curated, TFactS; PMID 14523052
- PCK1: ExTRI, NTNU curated (sign from the factor's usual mode); PMID 11728630
- PCSK5 (proprotein convertase subtilisin/kexin type 5): GEREDB; PMID 18245819
- PCTP: ExTRI, NTNU curated (sign from the factor's usual mode); PMID 18288265
- PDK2: ExTRI, NTNU curated (sign from the factor's usual mode); PMID 17669420
- PDK3: ExTRI, NTNU curated (sign from the factor's usual mode); PMID 17669420
- PDK4: ExTRI, GEREDB, NTNU curated, TRRUST; PMID 11554740, 15292029, 15955060, 16623704, 17202796, 17669420, 20638986, 21625432
- PDX1: ExTRI, GEREDB, NTNU curated; PMID 17991720, 18718916, 19039651, 20644547
- PDZK1: ExTRI, GEREDB, NTNU curated (sign from the factor's usual mode); PMID 18955051
- PEX11A: ExTRI, GEREDB, NTNU curated; PMID 14729975, 16534556, 16567422
- PKLR: ExTRI, GEREDB, NTNU curated (sign from the factor's usual mode); PMID 10787435, 16644726
- PLA2G2A: ExTRI, NTNU curated; PMID 12782627
- PLIN1: ExTRI, NTNU curated; PMID 14726448, 14729975, 16567422, 19324970
- PLIN2: ExTRI, GEREDB, NTNU curated, SIGNOR, TRRUST; PMID 16282640, 17150915, 20030713, 20950277
- PLIN5: ExTRI, GEREDB, NTNU curated; PMID 17234449, 23606724
- PLPP1: NTNU curated (sign from the factor's usual mode); PMID 24955089
- PPARA: ExTRI, HTRI, NTNU curated; PMID 11981036, 15131257
- PPARG: GEREDB; PMID 12941763, 16226723, 17261671, 18769491, 20706641
- PPARGC1A: ExTRI, NTNU curated; PMID 17275789, 22033933
- PPOX: GEREDB; PMID 19289130
- PRDM16: ExTRI, NTNU curated; PMID 22033933
- PRKAA1: GEREDB; PMID 19814866
- PRL: ExTRI, GEREDB, NTNU curated; PMID 9756906
- PTPRF: ExTRI, NTNU curated (sign from the factor's usual mode); PMID 12790802
- RBP2: ExTRI, GEREDB, NTNU curated; PMID 11915042, 9496708
- RBP4: ExTRI, NTNU curated; PMID 22253419
- REN: ExTRI, GEREDB, NTNU curated (sign from the factor's usual mode); PMID 17785633, 20613959, 20647690
- RETN: ExTRI, NTNU curated (sign from the factor's usual mode); PMID 15130511
- RETSAT: ExTRI, NTNU curated (sign from the factor's usual mode); PMID 21568859
- RGS5: ExTRI, NTNU curated (sign from the factor's usual mode); PMID 22962432
- S1PR1: ExTRI, NTNU curated; PMID 23906789
- SAT1: ExTRI, NTNU curated (sign from the factor's usual mode); PMID 14506281
- SCARB1: ExTRI, GEREDB, NTNU curated; PMID 10821819, 12511553, 12763030, 16530456, 16584836
- SCP2: ExTRI, GEREDB, NTNU curated; PMID 12890579
- SDC1: ExTRI, NTNU curated; PMID 18413760, 18450755
- SERPINE1: ExTRI, GEREDB, NTNU curated, TRRUST; PMID 12667383, 15631825, 20400680, 20969520, 9869165
- SLC10A2: ExTRI, NTNU curated (sign from the factor's usual mode); PMID 12055195
- SLC15A1 (solute carrier family 15 member 1): GEREDB; PMID 16751172, 17978498, 18583459
- SLC16A1: ExTRI, GEREDB, NTNU curated; PMID 18375207, 20306479
- SLC16A7: GEREDB; PMID 19531609
- SLC22A1: GEREDB; PMID 15458920
- SLC22A3 (solute carrier family 22 member 3): GEREDB; PMID 18296741
- SLC22A5: ExTRI, GEREDB, NTNU curated, TFactS; PMID 18296741, 18309235, 18520060, 18620058, 19819229, 20558736, 22285688
- SLC25A20: ExTRI, GEREDB, NTNU curated, SIGNOR, TRRUST; PMID 19577614, 19748481
- SLC27A1: ExTRI, GEREDB, NTNU curated; PMID 12118000, 9642225, 9933587
- SLC2A2: GEREDB; PMID 9751766
- SLC2A4: ExTRI, GEREDB, NTNU curated (sign from the factor's usual mode); PMID 15665064, 18037994, 22100307
- SLC40A1: NTNU curated (sign from the factor's usual mode); PMID 15537571
- SLC9A1: TRRUST (sign from the factor's usual mode); PMID 19958503
- SOD2: TRRUST (sign from the factor's usual mode); PMID 19958503
- SPHK1: ExTRI, NTNU curated; PMID 23766515
- STAT5A (signal transducer and activator of transcription 5A): TRRUST (sign from the factor's usual mode); PMID 21542777
- STAT5B: ExTRI, NTNU curated (sign from the factor's usual mode); PMID 21542777
- SULT2A1: TRRUST (sign from the factor's usual mode); PMID 20110263
- TGFBRAP1: ExTRI, NTNU curated (sign from the factor's usual mode); PMID 20466759
- TLR2: GEREDB; PMID 20022932
- TNFSF10: ExTRI, NTNU curated (sign from the factor's usual mode); PMID 21846721
- TNIP1: ExTRI, NTNU curated (sign from the factor's usual mode); PMID 22001530
- TRIB3: ExTRI, GEREDB, NTNU curated; PMID 16949670, 20461355
- TUBA1B: TRRUST (sign from the factor's usual mode); PMID 23029400
- TXN: ExTRI, GEREDB, NTNU curated; PMID 16492688, 18848838
- UCP1 (uncoupling protein 1): ExTRI, GEREDB, NTNU curated, TRRUST; PMID 10529360, 10873645, 11050084, 11875072, 19194461
- UCP2: GEREDB; PMID 10698964, 11259402, 11782473, 15356383, 16782780, 9832429
- UCP3: ExTRI, NTNU curated; PMID 10329378, 12843208, 16857752, 17204145
- UGT1A9: GEREDB, TRRUST; PMID 12582161
- UROD: GEREDB; PMID 19289130
- UROS: GEREDB; PMID 19289130
- VEGFA: ExTRI, GEREDB, NTNU curated; PMID 11980898, 18617751
- VLDLR: ExTRI, NTNU curated; PMID 19706614

Repressed targets (55):
- ABCC1 (ATP binding cassette subfamily C member 1 (ABCC1 blood group)): GEREDB; PMID 17978498
- ACMSD (aminocarboxymuconate semialdehyde decarboxylase): ExTRI, GEREDB, NTNU curated; PMID 12944176, 16807375, 18320257
- ALDH2 (aldehyde dehydrogenase 2 family member): ExTRI, NTNU curated; PMID 11505017
- APOBR (apolipoprotein B receptor): TRRUST; PMID 12700342
- APOC3 (apolipoprotein C3): ExTRI, NTNU curated, TRRUST; PMID 10494028, 11007963, 9209702, 9226459
- BSG (basigin (Ok blood group)): GEREDB; PMID 16860414
- CASP3 (caspase 3): GEREDB; PMID 18848838
- CCNB1 (cyclin B1): GEREDB; PMID 19748123
- CCND1 (cyclin D1): ExTRI, NTNU curated; PMID 16917105
- CRP (C-reactive protein): ExTRI, GEREDB, NTNU curated; PMID 12393563
- CSN2 (casein beta): GEREDB; PMID 12869640
- CX3CL1 (C-X3-C motif chemokine ligand 1): GEREDB; PMID 19132243
- CYBA (cytochrome b-245 alpha chain): GEREDB; PMID 11172467
- CYP27A1 (cytochrome P450 family 27 subfamily A member 1): ExTRI, GEREDB, NTNU curated; PMID 11701475, 15340076, 17156732
- CYP27B1 (cytochrome P450 family 27 subfamily B member 1): GEREDB; PMID 19320717
- CYP2C9 (cytochrome P450 family 2 subfamily C member 9): ExTRI, GEREDB, NTNU curated, TRRUST; PMID 17405874, 20178979
- CYP4F12 (cytochrome P450 family 4 subfamily F member 12): GEREDB; PMID 18262487
- CYP7A1 (cytochrome P450 family 7 subfamily A member 1): ExTRI, NTNU curated; PMID 10744771, 10777541, 11042130, 14960721, 17660447
- CYP7B1 (cytochrome P450 family 7 subfamily B member 1): ExTRI, NTNU curated; PMID 19729835
- EDN1 (endothelin 1): ExTRI, GEREDB, NTNU curated; PMID 10473669, 11007963, 12193105, 12524223, 17105827
- F3 (coagulation factor III, tissue factor): ExTRI, GEREDB, NTNU curated; PMID 11208678, 11208679, 17141290
- FOS (Fos proto-oncogene, AP-1 transcription factor subunit): GEREDB; PMID 17360982, 18754816
- GSTP1 (glutathione S-transferase pi 1): ExTRI, NTNU curated; PMID 7585603
- ICAM1 (intercellular adhesion molecule 1): ExTRI, GEREDB, NTNU curated; PMID 11390509, 17610002, 18981151
- IFNG (interferon gamma): ExTRI, GEREDB, NTNU curated; PMID 12816998, 14580308, 17981503
- IL17A (interleukin 17A): GEREDB; PMID 17981503
- IL6 (interleukin 6): CytReg, ExTRI, GEREDB, NTNU curated, TRRUST; PMID 10542237, 11007963, 11459775, 15001458, 16778793, 18325987, 19039651, 24242046
- IL6R (interleukin 6 receptor): GEREDB, TRRUST; PMID 14764586
- ITGB5 (integrin subunit beta 5): GEREDB; PMID 12456495
- JUN (Jun proto-oncogene, AP-1 transcription factor subunit): GEREDB; PMID 10542237, 15838301, 17360982, 18754816
- KCNIP2 (potassium voltage-gated channel interacting protein 2): GEREDB; PMID 18482733
- KDR (kinase insert domain receptor): ExTRI, GEREDB, NTNU curated; PMID 14684628, 15828227
- LEP (leptin): ExTRI, NTNU curated; PMID 15764598, 21598253
- MMP9 (matrix metallopeptidase 9): GEREDB, TRRUST; PMID 17077283, 19576184, 21840940
- NOS2 (nitric oxide synthase 2): ExTRI, GEREDB, NTNU curated; PMID 12093797, 15539630, 15950726, 17492134, 17891158
- ORM1 (orosomucoid 1): ExTRI, GEREDB, NTNU curated; PMID 15661831
- PCSK9 (proprotein convertase subtilisin/kexin type 9): GEREDB; PMID 16794006, 18245819
- PDK1 (pyruvate dehydrogenase kinase 1): ExTRI, NTNU curated; PMID 17669420, 23867003
- PTAFR (platelet activating factor receptor): ExTRI, GEREDB, NTNU curated; PMID 11171098
- PTGS2 (prostaglandin-endoperoxide synthase 2): ExTRI, GEREDB, NTNU curated, TRRUST; PMID 11007963, 11412039, 11578780, 11840453, 11971025, 12388637, 18648741, 20022932, 21323895
- RPS14 (ribosomal protein S14): ExTRI, NTNU curated; PMID 7784444, 8663275
- SELE (selectin E): ExTRI, NTNU curated; PMID 10964678
- SPP1 (secreted phosphoprotein 1): ExTRI, GEREDB, NTNU curated; PMID 17360982
- SREBF1 (sterol regulatory element binding transcription factor 1): ExTRI, GEREDB, NTNU curated, TFactS; PMID 1273033, 12730331, 21540177
- SREBF2 (sterol regulatory element binding transcription factor 2): TRRUST; PMID 16946405
- SULT1E1 (sulfotransferase family 1E member 1): ExTRI, NTNU curated; PMID 23685729
- TERT (telomerase reverse transcriptase): ExTRI, GEREDB, NTNU curated; PMID 18818403
- TGFB1 (transforming growth factor beta 1): ExTRI, GEREDB, NTNU curated; PMID 12573136
- TLR4 (toll like receptor 4): GEREDB; PMID 19576184
- TNF (tumor necrosis factor): ExTRI, GEREDB, NTNU curated; PMID 10377130, 11009565, 15669179, 15891579, 17260462, 17463321, 19039651, 19225884, 19576184, 19640904
- TSPO (translocator protein): GEREDB; PMID 12072389
- TXNIP (thioredoxin interacting protein): ExTRI, NTNU curated, TRRUST; PMID 18848838
- UGDH (UDP-glucose 6-dehydrogenase): ExTRI, NTNU curated; PMID 16292757
- VCAM1 (vascular cell adhesion molecule 1): ExTRI, GEREDB, NTNU curated; PMID 10377075, 11007963, 11459775, 16115476, 17434475, 18755353
- VMP1 (vacuole membrane protein 1): GOA; PMID 21636785
